GPRC5A (G protein-coupled receptor, family C, group 5, member A)
Signalling relations curated in SPIKE. Organism: Homo sapiens.

- Upstream: ATR regulates (effect not stated) GPRC5A by phosphorylation. Stokes et al (Comb Lab) [Stokes 2007, PMID 18077418]
- Upstream: RARA regulates (effect not stated) GPRC5A by transcription regulation [Laperriere 2007, PMID 17239240]
- Upstream: RARA activates (+) GPRC5A by transcription regulation [Laperriere 2007, PMID 17239240]